CHIA: innate immunity interactions
Curated in InnateDB. Organism: Homo sapiens.

- CHIA physically associates with EGFR (physical association). coimmunoprecipitation, epithelial cell of lung, lung adenocarcinoma cell line, PMID 18824549